Organism: Erwinia tasmaniensis (strain DSM 17950 / CFBP 7177 / CIP 109463 / NCPPB 4357 / Et1/99)

Sub-pathway: L-leucine from 3-methyl-2-oxobutanoate
Step 1 of 4: 2-isopropylmalate synthase, gene leuA (ETA_07420), UniProt B2VDA7, EC 2.3.3.13
  3-methyl-2-oxobutanoate + acetyl-CoA + H2O = (2S)-2-isopropylmalate + CoA + H(+) [RHEA:21524]
  Cofactors: Mn(2+)
  Location: Cytoplasm
  Function: Catalyzes the condensation of the acetyl group of acetyl-CoA with 3-methyl-2-oxobutanoate (2-ketoisovalerate) to form 3-carboxy-3-hydroxy-4-methylpentanoate (2-isopropylmalate).
  Evidence for the pathway: by sequence model
Step 2 of 4: 3-isopropylmalate dehydratase small subunit, gene leuD (ETA_07390), UniProt B2VDA2, EC 4.2.1.33
  (2R,3S)-3-isopropylmalate = (2S)-2-isopropylmalate [RHEA:32287]
  Function: Catalyzes the isomerization between 2-isopropylmalate and 3-isopropylmalate, via the formation of 2-isopropylmaleate.
  Evidence for the pathway: by sequence model

Pathway: L-leucine biosynthesis (amino-acid biosynthesis) in Erwinia tasmaniensis (strain DSM 17950 / CFBP 7177 / CIP 109463 / NCPPB 4357 / Et1/99).
